Pathway figure: Transdermal Auricular Vagus Stimulation for the Treatment of Postural Tachycardia Syndrome
Paper: Transdermal Auricular Vagus Stimulation for the Treatment of Postural Tachycardia Syndrome. André Diedrich, et al. Auton Neurosci. ;236:102886-102886. PMC8939715, F2

Caption: Transdermal stimulation of the auricular branch of the vagal nerve of the ear modulates vagal afferent inputs which activate regions of the brain such as the locus coeruleus, the thalamus, the prefrontal cortex, the postcentral gyrus, the posterior cingulate gyrus and the insula cortex. This can modulate perception and mood (1). Projection via nucleus tractus solitary (NTS) increases activity of neurons in the caudal ventrolateral medulla (CVLM), increases inhibition of sympathetic pacemaker neurons in the rostral ventrolateral medulla (RVLM), and increases vagal activity in the nucleus ambiguous (NA). Increased vagal activity and reduced sympathetic neural activity (SNA) to the sinus atrial node reduces heart rate (2). Vagal stimulation mobilizes the cholinergic anti-inflammatory pathway through sympathetic axons supplying the spleen. It increases norepinephrine (NE) release in the spleen. NE activates beta2 receptors expressed in splenic macrophages and attenuates cytokine production when signaling through nicotinic acetylcholine receptor 7 subunit (alpha7nAchR) is present (3). All these effects are beneficial for patients with postural tachycardia syndrome (POTS).
